an acyl-CoA(n) (cpd16130) in ModelSEED biochemistry

Formed in:
- ATP + CoA + a fatty-acid(n) <=> PPi + AMP + an acyl-CoA(n) (rxn11042)
Consumed in:
- FAD + an acyl-CoA(n) <=> FADH2 + a trans-enoyl-CoA(n) (rxn11061)